Ascorbate and aldarate metabolism in Clostridium luticellarii
Subsystem of Scott2024 - Genome-scale metabolic model of Clostridium luticellarii (BioModels MODEL2411260001), a genome-scale metabolic model of Clostridium luticellarii. It holds 2 reactions and 2 genes.
The model assigns no subsystems; reactions are grouped by the KEGG pathway of their KEGG reaction, so a group may be only a fragment of its pathway.

1. L-ribulose-phosphate 4-epimerase, EC 5.1.3.4
   L-Ribulose 5-phosphate ⇌ D-Xylulose 5-phosphate  (cytosol)
   Genes: araD [PRR84895.1]

2. UDPglucose 6-dehydrogenase, EC 1.1.1.22
   H2O + 2 NAD+ + UDPglucose → 3 H+ + 2 NADH + UDP-D-glucuronate  (cytosol)
   Genes: CLJU_RS16810 [PRR86287.1]